Mitochondrial Complex IV inhibition leads to Increase, Mitochondrial dysfunction
Key event relationship 3555, AOP-Wiki
Upstream event: Mitochondrial Complex IV inhibition
Downstream event: Increase, Mitochondrial dysfunction

Part of:
- Inhibition of the mitochondrial complex IV of nigro-striatal neurons leads to parkinsonian motor deficits (AOP 589)